Reaction: malonyl-CoA (MNXM1106093) + palmitoyl-[acyl-carrier protein] (MNXM728536) + 2 NADPH (MNXM738702) = CO2 (MNXM13) + Octadecanoyl-ACP (n-C18:0ACP) (MNXM3075) + 2 NADP(+) (MNXM5) + CoA (MNXM727276) + H2O (WATER)
Not balanced or not checked.
Compounds:
- malonyl-CoA (MNXM1106093; chebi:57384), C24H33N7O19P3S, charge -5, SMILES CC(C)(COP(=O)([O-])OP(=O)([O-])OC[C@H]1O[C@@H](N2C=NC3=C2N=CN=C3N)[C@H](O)[C@@H]1OP(=O)([O-])[O-])[C@@H](O)C(=O)NCCC(=O)NCCSC(=O)CC(=O)[O-]
- palmitoyl-[acyl-carrier protein] (MNXM728536; chebi:5697), C16H31OS*, charge 0, SMILES [*]SC(=O)CCCCCCCCCCCCCCC
- NADPH (MNXM738702; chebi:57783), C21H26N7O17P3, charge -4, SMILES NC(=O)C1=CN([C@@H]2O[C@H](COP(=O)([O-])OP(=O)([O-])OC[C@H]3O[C@@H](N4C=NC5=C4N=CN=C5N)[C@H](OP(=O)([O-])[O-])[C@@H]3O)[C@@H](O)[C@H]2O)C=CC1
- CO2 (MNXM13; chebi:16526), CO2, charge 0, SMILES O=C=O
- Octadecanoyl-ACP (n-C18:0ACP) (MNXM3075; biggM:ocdcaACP), C29H55N2O8PS*, charge -1, SMILES [*]OP(=O)([O-])OCC(C)(C)C(O)C(=O)NCCC(=O)NCCSC(=O)CCCCCCCCCCCCCCCCC
- NADP(+) (MNXM5; chebi:58349), C21H25N7O17P3, charge -3, SMILES NC(=O)C1=CC=C[N+]([C@@H]2O[C@H](COP(=O)([O-])OP(=O)([O-])OC[C@H]3O[C@@H](N4C=NC5=C4N=CN=C5N)[C@H](OP(=O)([O-])[O-])[C@@H]3O)[C@@H](O)[C@H]2O)=C1
- CoA (MNXM727276; chebi:57287), C21H32N7O16P3S, charge -4, SMILES CC(C)(COP(=O)([O-])OP(=O)([O-])OC[C@H]1O[C@@H](N2C=NC3=C2N=CN=C3N)[C@H](O)[C@@H]1OP(=O)([O-])[O-])[C@@H](O)C(=O)NCCC(=O)NCCS
- H2O (WATER; mnx:WATER), H2O, charge 0, SMILES [H]O[H]

The same reaction in each source database:
- BiGG: CO2 CO2 + Coenzyme A + H2O H2O + 2 Nicotinamide adenine dinucleotide phosphate + Octadecanoyl-ACP (n-C18:0ACP) = 3 H+ + Malonyl CoA C24H33N7O19P3S + 2 Nicotinamide adenine dinucleotide phosphate - reduced + Palmitoyl-ACP (n-C16:0ACP)

Names: Fatty-acid biosynthesis (n-C18:0ACP)

Source identifiers: BiGG FAS180ACP
MetaNetX MNXR99403
